Reaction: 1D-myo-inositol 4-phosphate (MNXM2063) + phosphate (MNXM9) = 1D-myo-inositol 4,5-bisphosphate (MNXM8507) + H2O (WATER)
Mass and charge balanced.
Compounds:
- 1D-myo-inositol 4-phosphate (MNXM2063; chebi:58469), C6H11O9P, charge -2, SMILES O=P([O-])([O-])O[C@H]1[C@H](O)[C@@H](O)[C@H](O)[C@H](O)[C@@H]1O
- phosphate (MNXM9; chebi:43474), HO4P, charge -2, SMILES [H]OP(=O)([O-])[O-]
- 1D-myo-inositol 4,5-bisphosphate (MNXM8507; chebi:195540), C6H10O12P2, charge -4, SMILES O=P([O-])([O-])O[C@@H]1[C@@H](O)[C@H](O)[C@H](O)[C@H](O)[C@H]1OP(=O)([O-])[O-]
- H2O (WATER; mnx:WATER), H2O, charge 0, SMILES [H]O[H]

The same reaction in each source database:
- SABIO-RK: H2O + Inositol 4,5-bisphosphate = Phosphate + myo-Inositol 4-phosphate

Names: phosphoinositide 5-phosphatase
EC numbers: 3.1.3.36 (phosphoinositide 5-phosphatase)
Source identifiers: SABIO-RK 7977
MetaNetX MNXR133599
